iUMNK88_1353: Transport Outer Membrane Porin
Organism: Escherichia coli UMNK88
20 reactions and 5 genes.

reaction | equation | compartment | EC | gene rule | PMID
DRIBtex: Deoxyribose transport via diffusion extracellular to periplasm | Deoxyribose [extracellular space] <=> Deoxyribose [periplasm] | several | - | UMNK88_275 or UMNK88_1782 or UMNK88_2764 | -
3PGtex: 3 Phospho D glycerate transport via diffusion extracellular to periplasm | 3-Phospho-D-glycerate [extracellular space] <=> 3-Phospho-D-glycerate [periplasm] | several | - | UMNK88_275 or UMNK88_1782 or UMNK88_2764 | -
OAAtex: Oxaloacetate transport via diffusion extracellular to periplasm | Oxaloacetate [extracellular space] <=> Oxaloacetate [periplasm] | several | 5.3.2.2 | UMNK88_1782 or UMNK88_275 or UMNK88_2764 | -
TETtex: Tetrathionate transport via diffusion extracellular to periplasm | Tetrathionate [extracellular space] <=> Tetrathionate [periplasm] | several | - | UMNK88_275 or UMNK88_1782 or UMNK88_2764 | -
TAGtex: D Tagatose transport via diffusion extracellular to periplasm | D-Tagatose [extracellular space] <=> D-Tagatose [periplasm] | several | - | UMNK88_275 or UMNK88_1782 or UMNK88_2764 | -
ACONCtex: Cisaconitat transport via diffusion extracellular to periplasm | Cis-Aconitate [extracellular space] <=> Cis-Aconitate [periplasm] | several | - | UMNK88_275 or UMNK88_1782 or UMNK88_2764 | -
AIRStex: Aminoimidazole riboside transport via diffusion extracellular to periplasm | Aminoimidazole-riboside [extracellular space] <=> Aminoimidazole-riboside [periplasm] | several | - | UMNK88_275 or UMNK88_1782 or UMNK88_2764 | -
AEPtex: AEP transport via diffusion extracellular to periplasm | 2-Aminoethylphosphonate [extracellular space] <=> 2-Aminoethylphosphonate [periplasm] | several | - | UMNK88_275 or UMNK88_1782 or UMNK88_2764 | -
2PGtex: D Glycerate 2 phosphate transport via diffusion extracellular to periplasm | D-Glycerate 2-phosphate [extracellular space] <=> D-Glycerate 2-phosphate [periplasm] | several | - | UMNK88_275 or UMNK88_1782 or UMNK88_2764 | -
FOAMtex: Formamide transport via diffusion extracellular to periplasm | Formamide [extracellular space] <=> Formamide [periplasm] | several | - | UMNK88_275 or UMNK88_1782 or UMNK88_2764 | -
SALCHSXtex: Salmochelin SX via diffusion extracellular to periplasm | Salmochelin-SX [extracellular space] <=> Salmochelin-SX [periplasm] | several | - | UMNK88_275 or UMNK88_1782 or UMNK88_2764 | -
SALCNtex: Salicin transport transport via diffusion extracellular to periplasm | Salicin [extracellular space] <=> Salicin [periplasm] | several | - | UMNK88_275 or UMNK88_1082 or UMNK88_1782 or UMNK88_2764 | -
SALCtpp: Salicin transport via permease | Salicin [periplasm] => Salicin [cytosol] | several | - | UMNK88_1955 | -
CLBtex: Cellobiose transport transport via diffusion extracellular to periplasm | Cellobiose [extracellular space] <=> Cellobiose [periplasm] | several | - | UMNK88_275 or UMNK88_1082 or UMNK88_1782 or UMNK88_2764 | -
CLBtpp: Cellobiose transport via permease | Cellobiose [periplasm] => Cellobiose [cytosol] | several | - | UMNK88_1955 | -
RAFFtex: Raffinose transport transport via diffusion extracellular to periplasm | Raffinose [extracellular space] <=> Raffinose [periplasm] | several | - | UMNK88_275 or UMNK88_1082 or UMNK88_1782 or UMNK88_2764 | -
3hoxpactex: 3 hydroxyphenylacetic acid transport via diffusion extracellular to periplasm | 3 Hydroxyphenylacetic acid [extracellular space] <=> 3 Hydroxyphenylacetic acid [periplasm] | several | - | UMNK88_275 or UMNK88_1082 or UMNK88_1782 or UMNK88_2764 | -
GALAMtex: D Galactosamine transport transport via diffusion extracellular to periplasm | D Galactosamine [extracellular space] <=> D Galactosamine [periplasm] | several | - | UMNK88_275 or UMNK88_1082 or UMNK88_1782 or UMNK88_2764 | -
ICITtex: Citrate transport via diffusion extracellular to periplasm | Isocitrate [extracellular space] <=> Isocitrate [periplasm] | several | - | UMNK88_275 or UMNK88_1782 or UMNK88_2764 | -
CYSItex: L cystine transport via diffusion extracellular to periplasm | L Cystine [extracellular space] <=> L Cystine [periplasm] | several | - | UMNK88_275 or UMNK88_1782 or UMNK88_2764 | -

Genes: UMNK88_275, UMNK88_1782, UMNK88_2764, UMNK88_1082, UMNK88_1955